Organism: Homo sapiens
Source: HGNC, mainclass

Members (8):
- RAD21, REC8, SMC1A, SMC1B, SMC3, STAG1, STAG2, STAG3

Category: Cohesin complex